A KEGG ortholog group

Pathways
  Glycerophospholipid metabolism (map00564)
  Metabolic pathways (map01100)

Functional classification
  KEGG Orthology (KO) > Not Included in Pathway or Brite > Unclassified: metabolism > Lipid metabolism

Name of this ortholog: phosphoethanolamine/phosphocholine phosphatase
KEGG ortholog K21830
Symbol: pchP
EC: 3.1.3.75

Genes in model organisms
  Pseudomonas aeruginosa PAO1: pchP

References
  Beassoni PR et al. Site-directed mutations and kinetic studies show key residues involved in alkylammonium interactions and reveal two sites for phosphorylcholine in Pseudomonas aeruginosa phosphorylcholine phosphatase. Biochim Biophys Acta 1814:858-63 (2011) doi:10.1016/j.bbapap.2011.04.003
  Massimelli MJ et al. Identification, cloning, and expression of Pseudomonas aeruginosa phosphorylcholine phosphatase gene. Curr Microbiol 50:251-6 (2005) doi:10.1007/s00284-004-4499-9
